Pathway figure: Proposed complex pathways for generating the 4(3H)-quinazolinone scaffold in 1 synthesis
Paper: Unexpected assembly machinery for 4(3H)-quinazolinone scaffold synthesis. Xi-Wei Chen, et al. Nat Commun. 2022;13:6522. PMC9622831, F7

Caption: The primary pathway shows unexpected assembly machinery starting from a linear tripeptide and the salvage pathway depends on the promiscuous substrate selectivity of ftchy cluster enzymes.
